IL-4R Drives Dedifferentiation, Mitogenesis and Metastasis in Rhabdomyosarcoma
IL-4R Drives Dedifferentiation, Mitogenesis and Metastasis in Rhabdomyosarcoma. Tohru Hosoyama, et al. Clin Cancer Res. ;17(9):2757-2766. PMC3087179, F5

In embryonal rhabdomyosarcoma (ERMS), IL-4R signaling pathway is mediated by the type II IL-4R complex (IL-4Rα/IL-13Rα1). Both IL-4 and IL-13 stimulate the type II heterodimeric receptor, then intracellular STAT6 protein is phosphorylated to induce tumor progression. In alveolar rhabdomyosarcoma (ARMS), both the type I (IL-4Rα/common γ chain) and type II receptor complex are highly expressed. IL-4 and/or IL-13 activate IL-4R signaling pathway in ARMS mediated by these receptor complexes, resulting in tumor progression including lymph node and pulmonary metastasis.

Text mining of the figure suggests these Homo sapiens genes: IL13RA1, IL13RA2, STAT6
